Organism: Pseudomonas aeruginosa (strain LESB58)

Sub-pathway: dUMP from dCTP (dUTP route)
Step 1 of 2: dCTP deaminase, gene dcd (PLES_15321), UniProt B7UWK0, EC 3.5.4.13
  dCTP + H2O + H(+) = dUTP + NH4(+) [RHEA:22680]
  Evidence for the pathway: by sequence model
Step 2 of 2: Deoxyuridine 5'-triphosphate nucleotidohydrolase, gene dut (PLES_57161), UniProt B7V5L2, EC 3.6.1.23
  dUTP + H2O = dUMP + diphosphate + H(+) [RHEA:10248]
  Cofactors: Mg(2+)
  Evidence for the pathway: by sequence model

Pathway: dUMP biosynthesis (pyrimidine metabolism) in Pseudomonas aeruginosa (strain LESB58).
